Relations of Homo sapiens SPECC1 in Comparative Toxicogenomics Database, through Pathway Commons
Gene-to-gene relations here were derived automatically, often by joining two papers through a shared chemical. They need not mean that one gene acts on the other.

SPECC1 has its expression controlled by NOG [PMID 27188386].
SPECC1 has its state changed by AQP7 [PMID 11972053, 32406909]; AQP9 [PMID 11972053, 19341753, 32406909]; AS3MT [PMID 28537708, 32406909]; CTSL [PMID 23968587, 32406909]; GSTO1 [PMID 16930657, 32406909]; PNP [PMID 12928150, 19248796, 32406909]; SLCO1B1 [PMID 16479312, 32406909].
SPECC1 is affected by Aflatoxin B2 alpha [PMID 30157460]; Delta(9)-tetrahydrocannabinol [PMID 29691375]; FR900359 [PMID 37730182]; S-(1,2-dichlorovinyl)-L-cysteine [PMID 35811015]; aflatoxin B1 [PMID 27153756]; all-trans-retinoic acid [PMID 33167477]; arsenite(3-) [PMID 32406909]; benzo[a]pyrene [PMID 19770486, 20064835, 26238291, 27901495]; bis(2-ethylhexyl) phthalate [PMID 31163220]; bisphenol A [PMID 25047013, 29275510, 31601247]; caffeine [PMID 35688186]; calcitriol [PMID 21592394]; copper(II) sulfate [PMID 19549813]; coumarin [PMID 35688186]; cyclosporin A [PMID 27989131]; dorsomorphin [PMID 27188386]; fulvestrant [PMID 31601247]; hexadecanoic acid [PMID 28073184]; hexamethylene diisocyanate [PMID 25445006]; lipopolysaccharide [PMID 35811015]; paracetamol [PMID 29067470]; potassium chromate [PMID 22714537]; sodium arsenite [PMID 34032870]; testosterone [PMID 21592394]; thimerosal [PMID 27188386].
SPECC1 is affected by valproic acid [PMID 23179753, 26272509, 27188386].
SPECC1 is in a complex with G3BP1.